Plasma Dehydroepiandrosterone Sulfate and Cardiovascular Disease Risk in Older Men and Women
Plasma Dehydroepiandrosterone Sulfate and Cardiovascular Disease Risk in Older Men and Women. Xiaoming Jia, et al. J Clin Endocrinol Metab. 2020 Dec;105(12):e4304-e4327. PMC7526732, F4

The network of “Cardiovascular Disease, Connective Tissue Development and Function, Organismal Injury and Abnormalities” was found to be significantly associated with DHEA-S based on Ingenuity Pathway Analysis. Genes shown in red were significantly associated with DHEA-S level in blood. Intensity of the color reflects the level of significance. Genes shown in gray are the genes that were not significant or not included in the analysis but interact with at least 2 significant genes. DHEA-S, dehydroepiandrosterone-sulfate.

Candidate Homo sapiens genes, from OCR of the figure and alias matching: WFIKKN2, AGR3, PRKCSH, POSTN, BCAM, PEX14, BCAR3, CELA1, CELA2A, CST6, IGSF8, CYP3A4, IGFALS, GNS, EFNB3, F11
